superpathway of ergotamine biosynthesis

Organisms with evidence: Aspergillus fumigatus, Claviceps purpurea, Trichophyton benhamiae, Epichloe festucae
Source: MetaCyc
The source copy stores no step order; order and directions below are inferred from shared metabolites.

Steps:
1. prenyl diphosphate + L-tryptophan => 4-(3-methylbut-2-enyl)-L-tryptophan + diphosphate (EC 2.5.1.34; TRYPTOPHAN-DIMETHYLALLYLTRANSFERASE-RXN)
   enzyme: 4-dimethylallyltryptophan synthase [Aspergillus fumigatus], encoded by fgaPT2 (AFUA_2G18040); activated by Mg2+
   enzyme: tryptophan dimethylallyltransferase [Claviceps purpurea], encoded by dmaW (P0CT20)
2. S-adenosyl-L-methionine + 4-(3-methylbut-2-enyl)-L-tryptophan => 4-(3-methylbut-2-enyl)-L-abrine + S-adenosyl-L-homocysteine + 2 H+ (EC 2.1.1.261; RXN-11386)
   enzyme: 4-dimethylallyltryptophan N-methyltransferase [Aspergillus fumigatus], encoded by fgaMT (B6D5I7)
   enzyme: dimethylallyltryptophan N-methyltransferase [Claviceps purpurea], encoded by easF (CPUR_04078)
3. 4-(3-methylbut-2-enyl)-L-abrine + H2O + 2 H+ + 2 oxidized unknown electron carrier => chanoclavine-I + CO2 + 2 reduced unknown electron carrier (RXN-11389)
   enzyme: chanoclavine-I synthase oxidoreductase [Claviceps purpurea], encoded by easE (CPUR_04079); cofactors: FAD
4. chanoclavine-I + NAD+ => chanoclavine-I aldehyde + NADH + H+ (EC 1.1.1.332; RXN-13468)
   enzyme: chanoclavine-I dehydrogenase [Claviceps purpurea], encoded by easD (CPUR_04080)
   enzyme: chanoclavine-I dehydrogenase [Arthroderma benhamiae], encoded by ARB_04646
5. chanoclavine-I aldehyde => 6,8-dimethyl-6,7,8,9-tetradehydroergoline + H2O (RXN-13469; spontaneous)
6. 6,8-dimethyl-6,7,8,9-tetradehydroergoline + NADPH + H+ => agroclavine + NADP+ (EC 1.5.1.46; RXN-11390)
   enzyme: agroclavine dehydrogenase, gene not recorded
   enzyme: agroclavine dehydrogenase [Claviceps purpurea], encoded by easG
7. agroclavine + oxygen + NADPH + H+ => elymoclavine + NADP+ + H2O (EC 1.14.13.-; RXN-11411)
   enzyme: argoclavine monooxygenase, gene not recorded
8. elymoclavine + oxygen + NADPH + H+ => elymoclavine aldehyde + 2 H2O + NADP+ (EC 1.14.13.-; RXN-13483)
   enzyme: elymoclavine monooxygenase, gene not recorded
   enzyme: elmoclavine monooxygenase [Claviceps purpurea], encoded by cloA (Q2PBY6)
   enzyme: elmoclavine monooxygenase [Epichloe festucae], encoded by cloA
9. elymoclavine aldehyde + oxygen + NADPH => paspalate + H2O + NADP+ (EC 1.14.13.-; RXN-11394)
   enzyme: elmoclavine aldehyde monooxygenase [Claviceps purpurea], encoded by cloA (Q2PBY6)
   enzyme: elymoclavine aldehyde monooxygenase, gene not recorded (protein elymoclavine monooxygenase)
   enzyme: elmoclavine aldehyde monooxygenase [Epichloe festucae], encoded by cloA
10. paspalate => lysergate (EC 5.3.3.-; RXN-11395)
   enzyme: paspalate isomerase, gene not recorded
11. lysergate + L-alanine + L-phenylalanine + L-proline + H+ + an oxidized unknown electron carrier => ergotamine + 3 H2O + a reduced unknown electron carrier (RXN-11399)
   enzyme: D-lysergyl-peptide synthetase [Claviceps purpurea], encoded by ps2 (Q8J0L6) + ps1 (O94205)

Genes (11): fgaPT2, dmaW, fgaMT, easF, easE, easD, ARB_04646, easG, cloA, ps2, ps1

Identifier: PWY-6503
Pathway class: Alkaloid Biosynthesis
Sub-pathways: chanoclavine I aldehyde biosynthesis; ergotamine biosynthesis
Expected taxonomic range: Clavicipitaceae
